DLD (Homo sapiens): relations recorded in HumanCyc
Pathway Commons derived these pairs by rule from the database's reactions. Any PMIDs belong to those reactions, and may not test the pair.

DLD catalyses a step that follows the step catalysed by AANAT [PMID 2365818, 3718468, 9621512, 10722724, 13084583]; ABHD5 [PMID 2365818, 3718468, 9621512]; ACAA1 [PMID 2365818, 3718468, 9621512]; ACOT1 [PMID 2365818, 3718468, 9621512, 16940157]; ACOT12 [PMID 2365818, 3718468, 9621512]; ACOT2 [PMID 1429740, 1542694, 2188967, 2365818, 2914958, 3174635 and 30 more]; ACOT4 [PMID 2365818, 3718468, 9621512, 16940157]; ACOT7 [PMID 1429740, 1542694, 2365818, 2914958, 3718468, 9153233 and 12 more]; ACOT8 [PMID 2365818, 3718468, 9621512]; ACOT9 [PMID 2188967, 2365818, 3174635, 3718468, 7918575, 8076640 and 16 more]; AGPAT1 [PMID 838734, 2365818, 3718468, 9621512]; AGPAT2 [PMID 2365818, 3718468, 9621512]; AGPAT3 [PMID 2365818, 3718468, 9621512]; AGPAT4 [PMID 2365818, 3718468, 9621512]; AGPAT5 [PMID 2365818, 3718468, 9621512]; ALAS1 [PMID 1429740, 1542694, 1939222, 2095458, 2188967, 2263504 and 19 more]; ALAS2 [PMID 1429740, 1542694, 1939222, 2095458, 2188967, 2263504 and 19 more]; AWAT1 [PMID 2365818, 3718468, 9621512]; AWAT2 [PMID 2365818, 3718468, 9621512]; BAAT [PMID 2365818, 3718468, 9621512]; CERS1 [PMID 2365818, 3718468, 9621512, 9872981]; CERS2 [PMID 2365818, 3718468, 9621512, 18165233, 20110363]; CERS3 [PMID 2365818, 3718468, 9621512, 22038835]; CERS4 [PMID 2365818, 3718468, 9621512, 12912983]; CERS5 [PMID 2365818, 3718468, 9621512, 16100120].
DLD catalyses a step that follows the step catalysed by CERS6 [PMID 2365818, 3718468, 9621512, 15823095, 25295788]; CHAT [PMID 2365818, 3718468, 9621512]; CLYBL [PMID 2365818, 3718468, 9621512, 24334609]; COASY [PMID 2365818, 3718468, 9621512, 11923312]; CPT1A [PMID 2365818, 3718468, 9621512, 29425493]; CPT1B [PMID 2365818, 3718468, 9344464, 9621512]; CPT1C [PMID 2365818, 3718468, 9621512]; CPT2 [PMID 1429740, 1528846, 1542694, 2365818, 2914958, 3718468 and 3 more]; CRAT [PMID 1429740, 1542694, 2365818, 2914958, 3718468, 3759988 and 5 more]; CROT [PMID 2365818, 3718468, 9621512, 10486279]; DGAT1 [PMID 2365818, 3718468, 9621512]; DGAT2 [PMID 2365818, 3718468, 9621512]; DLAT [PMID 2198287, 2365818, 3718468, 9621512]; ELOVL1 [PMID 2365818, 3718468, 9621512, 23689133]; ELOVL2 [PMID 2365818, 3718468, 9621512, 12371743]; ELOVL4 [PMID 2365818, 3718468, 9621512, 18329855]; ELOVL5 [PMID 2365818, 3718468, 9621512, 10970790]; ELOVL6 [PMID 2365818, 3718468, 9621512, 11567032]; ELOVL7 [PMID 2365818, 3718468, 9621512, 21959040]; FAR1 [PMID 2365818, 3718468, 9621512, 15220348]; FAR2 [PMID 2365818, 3718468, 9621512]; FASN [PMID 1542694, 2365818, 3718468, 4424886, 4441366, 5099217 and 7 more]; GCAT [PMID 1429740, 1542694, 2263504, 2365818, 2914958, 3718468 and 5 more]; GLYAT [PMID 657530, 931988, 1429740, 1542694, 2188967, 2365818 and 24 more]; GLYATL1 [PMID 931988, 2188967, 2365818, 3174635, 3705620, 3718468 and 13 more].
DLD catalyses a step that follows the step catalysed by GLYATL2 [PMID 931988, 2188967, 2365818, 3174635, 3705620, 3718468 and 13 more]; GNPAT [PMID 2365818, 3718468, 9536089, 9621512]; GNPNAT1 [PMID 2365818, 3718468, 9621512]; GPAM [PMID 2365818, 3718468, 9621512]; GPAT2 [PMID 2365818, 3718468, 9621512]; GPAT3 [PMID 2365818, 3718468, 9621512]; GPAT4 [PMID 2365818, 3718468, 9621512]; HGSNAT [PMID 2365818, 3718468, 9621512]; HMGCR [PMID 2365818, 3718468, 9621512, 10698924]; HMGCS1 [PMID 2365818, 3718468, 7913309, 9621512]; HMGCS2 [PMID 1429740, 1542694, 2188967, 2365818, 2914958, 3174635 and 17 more]; KAT2A [PMID 2365818, 3718468, 9621512, 29211711]; LCLAT1 [PMID 2365818, 3718468, 9621512]; LPCAT1 [PMID 2365818, 3718468, 9621512]; LPCAT2 [PMID 2365818, 3718468, 9621512]; LPCAT3 [PMID 2365818, 3718468, 9621512]; LPCAT4 [PMID 2365818, 3718468, 9621512]; LRAT [PMID 2365818, 3718468, 9621512]; MBOAT1 [PMID 2365818, 3718468, 9621512]; MBOAT2 [PMID 2365818, 3718468, 9621512]; MBOAT7 [PMID 2365818, 3718468, 9621512]; MOGAT1 [PMID 2365818, 3718468, 9621512]; MOGAT2 [PMID 2365818, 3718468, 9621512]; MOGAT3 [PMID 2365818, 3718468, 9621512]; NAA20 [PMID 2365818, 3718468, 9621512, 18570629].
DLD catalyses a step that follows the step catalysed by NAA25 [PMID 2365818, 3718468, 9621512, 18570629]; NAGS [PMID 1429740, 1542694, 2188967, 2365818, 2914958, 3174635 and 20 more]; NAT1 [PMID 2365818, 3718468, 9621512]; NAT2 [PMID 2365818, 3718468, 9621512]; NAT8 [PMID 2365818, 3718468, 9621512]; NMT1 [PMID 2365818, 3718468, 9621512]; NMT2 [PMID 2365818, 3718468, 9621512]; SAT1 [PMID 2365818, 3718468, 7873553, 9621512]; SAT2 [PMID 2365818, 3718468, 9621512]; SOAT1 [PMID 2365818, 3718468, 9020103, 9621512, 9857049]; SOAT2 [PMID 2365818, 3718468, 9621512, 9756920]; SPTLC1 [PMID 2365818, 3718468, 9363775, 9621512]; SPTLC2 [PMID 2365818, 3718468, 9363775, 9621512]; SPTLC3 [PMID 2365818, 3718468, 9363775, 9621512]; SPTSSA [PMID 2365818, 3718468, 9363775, 9621512].
DLD catalyses a step that precedes the step catalysed by CLYBL [PMID 3718468, 24334609].